ioxynil
Xenopus laevis, Comparative Toxicogenomics Database, MeSH C008161

Interactions in context:
- ioxynil inhibits the reaction [Triiodothyronine results in increased expression of THRB mRNA] (PMID 16179385)
